Dikicioglu2018 - Genome-scale metabolic model of Saccharomyces cerevisiae including comprehensive iron metabolism network (BioModels MODEL1709260000): Reactions with no subsystem (part 12 of 15)
Organism: Saccharomyces cerevisiae S288C
1799 reactions and 382 genes.

1249. PI 4-P phosphatase (1-16:0, 2-18:1), Golgi membrane (r_3172)
   1-phosphatidyl-1D-myo-inositol 4-phosphate (1-16:0, 2-18:1) + H2O -> 1-phosphatidyl-1D-myo-inositol (1-16:0, 2-18:1) + phosphate  (Golgi membrane)
   Genes: SAC1 [YKL212W]
   Evidence: PMID 22345606

1250. PI 3-P phosphatase (1-16:1, 2-18:1), Golgi membrane (r_3141)
   1-phosphatidyl-1D-myo-inositol 3-phosphate (1-16:1, 2-18:1) + H2O -> 1-phosphatidyl-1D-myo-inositol (1-16:1, 2-18:1) + phosphate  (Golgi membrane)
   Genes: SAC1 [YKL212W]
   Evidence: PMID 22345606

1251. phosphatidylinositol 4-kinase (1-16:1, 2-18:1), Golgi membrane (r_2841)
   1-phosphatidyl-1D-myo-inositol (1-16:1, 2-18:1) + ATP -> ADP + H+ + 1-phosphatidyl-1D-myo-inositol 4-phosphate (1-16:1, 2-18:1)  (Golgi membrane)
   Genes: FRQ1 [YDR373W] and PIK1 [YNL267W]
   Evidence: PMID 22345606

1252. PI 4-P phosphatase (1-16:1, 2-18:1), Golgi membrane (r_3173)
   1-phosphatidyl-1D-myo-inositol 4-phosphate (1-16:1, 2-18:1) + H2O -> 1-phosphatidyl-1D-myo-inositol (1-16:1, 2-18:1) + phosphate  (Golgi membrane)
   Genes: SAC1 [YKL212W]
   Evidence: PMID 22345606

1253. PI 3-P phosphatase (1-18:0, 2-18:1), Golgi membrane (r_3142)
   1-phosphatidyl-1D-myo-inositol 3-phosphate (1-18:0, 2-18:1) + H2O -> 1-phosphatidyl-1D-myo-inositol (1-18:0, 2-18:1) + phosphate  (Golgi membrane)
   Genes: SAC1 [YKL212W]
   Evidence: PMID 22345606

1254. phosphatidylinositol 4-kinase (1-18:0, 2-18:1), Golgi membrane (r_2842)
   1-phosphatidyl-1D-myo-inositol (1-18:0, 2-18:1) + ATP -> ADP + H+ + 1-phosphatidyl-1D-myo-inositol 4-phosphate (1-18:0, 2-18:1)  (Golgi membrane)
   Genes: FRQ1 [YDR373W] and PIK1 [YNL267W]
   Evidence: PMID 22345606

1255. PI 4-P phosphatase (1-18:0, 2-18:1), Golgi membrane (r_3174)
   1-phosphatidyl-1D-myo-inositol 4-phosphate (1-18:0, 2-18:1) + H2O -> 1-phosphatidyl-1D-myo-inositol (1-18:0, 2-18:1) + phosphate  (Golgi membrane)
   Genes: SAC1 [YKL212W]
   Evidence: PMID 22345606

1256. PI 3-P phosphatase (1-18:1, 2-18:1), Golgi membrane (r_3143)
   1-phosphatidyl-1D-myo-inositol 3-phosphate (1-18:1, 2-18:1) + H2O -> 1-phosphatidyl-1D-myo-inositol (1-18:1, 2-18:1) + phosphate  (Golgi membrane)
   Genes: SAC1 [YKL212W]
   Evidence: PMID 22345606

1257. phosphatidylinositol 4-kinase (1-18:1, 2-18:1), Golgi membrane (r_2843)
   1-phosphatidyl-1D-myo-inositol (1-18:1, 2-18:1) + ATP -> ADP + H+ + 1-phosphatidyl-1D-myo-inositol 4-phosphate (1-18:1, 2-18:1)  (Golgi membrane)
   Genes: FRQ1 [YDR373W] and PIK1 [YNL267W]
   Evidence: PMID 22345606

1258. PI 4-P phosphatase (1-18:1, 2-18:1), Golgi membrane (r_3175)
   1-phosphatidyl-1D-myo-inositol 4-phosphate (1-18:1, 2-18:1) + H2O -> 1-phosphatidyl-1D-myo-inositol (1-18:1, 2-18:1) + phosphate  (Golgi membrane)
   Genes: SAC1 [YKL212W]
   Evidence: PMID 22345606

1259. PI 3,5-P2 phosphatase (1-16:0, 2-16:1), cell envelope (r_3176)
   1-phosphatidyl-1D-myo-inositol 3,5-bisphosphate (1-16:0, 2-16:1) + H2O -> 1-phosphatidyl-1D-myo-inositol 3-phosphate (1-16:0, 2-16:1) + phosphate  (cell envelope)
   Genes: INP52 [YNL106C] or INP53 [YOR109W]
   Evidence: PMID 22345606

1260. PI 3-P phosphatase (1-16:0, 2-16:1), cell envelope (r_3112)
   1-phosphatidyl-1D-myo-inositol 3-phosphate (1-16:0, 2-16:1) + H2O -> 1-phosphatidyl-1D-myo-inositol (1-16:0, 2-16:1) + phosphate  (cell envelope)
   Genes: INP52 [YNL106C] or INP53 [YOR109W]
   Evidence: PMID 22345606

1261. phosphatidylinositol 4-kinase (1-16:0, 2-16:1), cell envelope (r_2820)
   1-phosphatidyl-1D-myo-inositol (1-16:0, 2-16:1) + ATP -> ADP + H+ + 1-phosphatidyl-1D-myo-inositol 4-phosphate (1-16:0, 2-16:1)  (cell envelope)
   Genes: LSB6 [YJL100W] or STT4 [YLR305C]
   Evidence: PMID 22345606

1262. PI 4-P 5-kinase (1-16:0, 2-16:1), cell envelope (r_2868)
   1-phosphatidyl-1D-myo-inositol 4-phosphate (1-16:0, 2-16:1) + ATP -> ADP + H+ + 1-phosphatidyl-1D-myo-inositol 4,5-bisphosphate (1-16:0, 2-16:1)  (cell envelope)
   Genes: MSS4 [YDR208W]
   Evidence: PMID 22345606

1263. PI 4,5-P2 phosphatase (1-16:0, 2-16:1), cell envelope (r_3192)
   1-phosphatidyl-1D-myo-inositol 4,5-bisphosphate (1-16:0, 2-16:1) + H2O -> 1-phosphatidyl-1D-myo-inositol 4-phosphate (1-16:0, 2-16:1) + phosphate  (cell envelope)
   Genes: INP51 [YIL002C] or INP52 [YNL106C] or INP53 [YOR109W]
   Evidence: PMID 22345606

1264. PI 4-P phosphatase (1-16:0, 2-16:1), cell envelope (r_3144)
   1-phosphatidyl-1D-myo-inositol 4-phosphate (1-16:0, 2-16:1) + H2O -> 1-phosphatidyl-1D-myo-inositol (1-16:0, 2-16:1) + phosphate  (cell envelope)
   Genes: INP52 [YNL106C] or INP53 [YOR109W]
   Evidence: PMID 22345606

1265. PI phospholipase B (1-16:0, 2-16:1), cell envelope (r_3070)
   1-phosphatidyl-1D-myo-inositol (1-16:0, 2-16:1) + H2O -> 1-acylglycerophosphoinositol (16:0) + palmitoleate + H+  (cell envelope)
   Genes: PLB3 [YOL011W]
   Evidence: PMID 22345606

1266. LPI phospholipase B (16:0), cell envelope (r_3078)
   1-acylglycerophosphoinositol (16:0) + H2O -> 1-(sn-glycero-3-phospho)-1D-myo-inositol + palmitate + H+  (cell envelope)
   Genes: PLB3 [YOL011W]
   Evidence: PMID 22345606

1267. PI 3,5-P2 phosphatase (1-16:1, 2-16:1), cell envelope (r_3177)
   1-phosphatidyl-1D-myo-inositol 3,5-bisphosphate (1-16:1, 2-16:1) + H2O -> 1-phosphatidyl-1D-myo-inositol 3-phosphate (1-16:1, 2-16:1) + phosphate  (cell envelope)
   Genes: INP52 [YNL106C] or INP53 [YOR109W]
   Evidence: PMID 22345606

1268. PI 3-P phosphatase (1-16:1, 2-16:1), cell envelope (r_3113)
   1-phosphatidyl-1D-myo-inositol 3-phosphate (1-16:1, 2-16:1) + H2O -> 1-phosphatidyl-1D-myo-inositol (1-16:1, 2-16:1) + phosphate  (cell envelope)
   Genes: INP52 [YNL106C] or INP53 [YOR109W]
   Evidence: PMID 22345606

1269. phosphatidylinositol 4-kinase (1-16:1, 2-16:1), cell envelope (r_2821)
   1-phosphatidyl-1D-myo-inositol (1-16:1, 2-16:1) + ATP -> ADP + H+ + 1-phosphatidyl-1D-myo-inositol 4-phosphate (1-16:1, 2-16:1)  (cell envelope)
   Genes: LSB6 [YJL100W] or STT4 [YLR305C]
   Evidence: PMID 22345606

1270. PI 4-P 5-kinase (1-16:1, 2-16:1), cell envelope (r_2869)
   1-phosphatidyl-1D-myo-inositol 4-phosphate (1-16:1, 2-16:1) + ATP -> ADP + H+ + 1-phosphatidyl-1D-myo-inositol 4,5-bisphosphate (1-16:1, 2-16:1)  (cell envelope)
   Genes: MSS4 [YDR208W]
   Evidence: PMID 22345606

1271. PI 4,5-P2 phosphatase (1-16:1, 2-16:1), cell envelope (r_3193)
   1-phosphatidyl-1D-myo-inositol 4,5-bisphosphate (1-16:1, 2-16:1) + H2O -> 1-phosphatidyl-1D-myo-inositol 4-phosphate (1-16:1, 2-16:1) + phosphate  (cell envelope)
   Genes: INP51 [YIL002C] or INP52 [YNL106C] or INP53 [YOR109W]
   Evidence: PMID 22345606

1272. PI 4-P phosphatase (1-16:1, 2-16:1), cell envelope (r_3145)
   1-phosphatidyl-1D-myo-inositol 4-phosphate (1-16:1, 2-16:1) + H2O -> 1-phosphatidyl-1D-myo-inositol (1-16:1, 2-16:1) + phosphate  (cell envelope)
   Genes: INP52 [YNL106C] or INP53 [YOR109W]
   Evidence: PMID 22345606

1273. PI phospholipase B (1-16:1, 2-16:1), cell envelope (r_3071)
   1-phosphatidyl-1D-myo-inositol (1-16:1, 2-16:1) + H2O -> 1-acylglycerophosphoinositol (16:1) + palmitoleate + H+  (cell envelope)
   Genes: PLB3 [YOL011W]
   Evidence: PMID 22345606

1274. LPI phospholipase B (16:1), cell envelope (r_3079)
   1-acylglycerophosphoinositol (16:1) + H2O -> 1-(sn-glycero-3-phospho)-1D-myo-inositol + palmitoleate + H+  (cell envelope)
   Genes: PLB3 [YOL011W]
   Evidence: PMID 22345606

1275. PI 3,5-P2 phosphatase (1-18:0, 2-16:1), cell envelope (r_3178)
   1-phosphatidyl-1D-myo-inositol 3,5-bisphosphate (1-18:0, 2-16:1) + H2O -> 1-phosphatidyl-1D-myo-inositol 3-phosphate (1-18:0, 2-16:1) + phosphate  (cell envelope)
   Genes: INP52 [YNL106C] or INP53 [YOR109W]
   Evidence: PMID 22345606

1276. PI 3-P phosphatase (1-18:0, 2-16:1), cell envelope (r_3114)
   1-phosphatidyl-1D-myo-inositol 3-phosphate (1-18:0, 2-16:1) + H2O -> 1-phosphatidyl-1D-myo-inositol (1-18:0, 2-16:1) + phosphate  (cell envelope)
   Genes: INP52 [YNL106C] or INP53 [YOR109W]
   Evidence: PMID 22345606

1277. phosphatidylinositol 4-kinase (1-18:0, 2-16:1), cell envelope (r_2822)
   1-phosphatidyl-1D-myo-inositol (1-18:0, 2-16:1) + ATP -> ADP + H+ + 1-phosphatidyl-1D-myo-inositol 4-phosphate (1-18:0, 2-16:1)  (cell envelope)
   Genes: LSB6 [YJL100W] or STT4 [YLR305C]
   Evidence: PMID 22345606

1278. PI 4-P 5-kinase (1-18:0, 2-16:1), cell envelope (r_2870)
   1-phosphatidyl-1D-myo-inositol 4-phosphate (1-18:0, 2-16:1) + ATP -> ADP + H+ + 1-phosphatidyl-1D-myo-inositol 4,5-bisphosphate (1-18:0, 2-16:1)  (cell envelope)
   Genes: MSS4 [YDR208W]
   Evidence: PMID 22345606

1279. PI 4,5-P2 phosphatase (1-18:0, 2-16:1), cell envelope (r_3194)
   1-phosphatidyl-1D-myo-inositol 4,5-bisphosphate (1-18:0, 2-16:1) + H2O -> 1-phosphatidyl-1D-myo-inositol 4-phosphate (1-18:0, 2-16:1) + phosphate  (cell envelope)
   Genes: INP51 [YIL002C] or INP52 [YNL106C] or INP53 [YOR109W]
   Evidence: PMID 22345606

1280. PI 4-P phosphatase (1-18:0, 2-16:1), cell envelope (r_3146)
   1-phosphatidyl-1D-myo-inositol 4-phosphate (1-18:0, 2-16:1) + H2O -> 1-phosphatidyl-1D-myo-inositol (1-18:0, 2-16:1) + phosphate  (cell envelope)
   Genes: INP52 [YNL106C] or INP53 [YOR109W]
   Evidence: PMID 22345606

1281. PI phospholipase B (1-18:0, 2-16:1), cell envelope (r_3072)
   1-phosphatidyl-1D-myo-inositol (1-18:0, 2-16:1) + H2O -> 1-acylglycerophosphoinositol (18:0) + palmitoleate + H+  (cell envelope)
   Genes: PLB3 [YOL011W]
   Evidence: PMID 22345606

1282. LPI phospholipase B (18:0), cell envelope (r_3080)
   1-acylglycerophosphoinositol (18:0) + H2O -> 1-(sn-glycero-3-phospho)-1D-myo-inositol + stearate + H+  (cell envelope)
   Genes: PLB3 [YOL011W]
   Evidence: PMID 22345606

1283. PI 3,5-P2 phosphatase (1-18:1, 2-16:1), cell envelope (r_3179)
   1-phosphatidyl-1D-myo-inositol 3,5-bisphosphate (1-18:1, 2-16:1) + H2O -> 1-phosphatidyl-1D-myo-inositol 3-phosphate (1-18:1, 2-16:1) + phosphate  (cell envelope)
   Genes: INP52 [YNL106C] or INP53 [YOR109W]
   Evidence: PMID 22345606

1284. PI 3-P phosphatase (1-18:1, 2-16:1), cell envelope (r_3115)
   1-phosphatidyl-1D-myo-inositol 3-phosphate (1-18:1, 2-16:1) + H2O -> 1-phosphatidyl-1D-myo-inositol (1-18:1, 2-16:1) + phosphate  (cell envelope)
   Genes: INP52 [YNL106C] or INP53 [YOR109W]
   Evidence: PMID 22345606

1285. phosphatidylinositol 4-kinase (1-18:1, 2-16:1), cell envelope (r_2823)
   1-phosphatidyl-1D-myo-inositol (1-18:1, 2-16:1) + ATP -> ADP + H+ + 1-phosphatidyl-1D-myo-inositol 4-phosphate (1-18:1, 2-16:1)  (cell envelope)
   Genes: LSB6 [YJL100W] or STT4 [YLR305C]
   Evidence: PMID 22345606

1286. PI 4-P 5-kinase (1-18:1, 2-16:1), cell envelope (r_2871)
   1-phosphatidyl-1D-myo-inositol 4-phosphate (1-18:1, 2-16:1) + ATP -> ADP + H+ + 1-phosphatidyl-1D-myo-inositol 4,5-bisphosphate (1-18:1, 2-16:1)  (cell envelope)
   Genes: MSS4 [YDR208W]
   Evidence: PMID 22345606

1287. PI 4,5-P2 phosphatase (1-18:1, 2-16:1), cell envelope (r_3195)
   1-phosphatidyl-1D-myo-inositol 4,5-bisphosphate (1-18:1, 2-16:1) + H2O -> 1-phosphatidyl-1D-myo-inositol 4-phosphate (1-18:1, 2-16:1) + phosphate  (cell envelope)
   Genes: INP51 [YIL002C] or INP52 [YNL106C] or INP53 [YOR109W]
   Evidence: PMID 22345606

1288. PI 4-P phosphatase (1-18:1, 2-16:1), cell envelope (r_3147)
   1-phosphatidyl-1D-myo-inositol 4-phosphate (1-18:1, 2-16:1) + H2O -> 1-phosphatidyl-1D-myo-inositol (1-18:1, 2-16:1) + phosphate  (cell envelope)
   Genes: INP52 [YNL106C] or INP53 [YOR109W]
   Evidence: PMID 22345606

1289. PI phospholipase B (1-18:1, 2-16:1), cell envelope (r_3073)
   1-phosphatidyl-1D-myo-inositol (1-18:1, 2-16:1) + H2O -> 1-acylglycerophosphoinositol (18:1) + palmitoleate + H+  (cell envelope)
   Genes: PLB3 [YOL011W]
   Evidence: PMID 22345606

1290. LPI phospholipase B (18:1), cell envelope (r_3081)
   1-acylglycerophosphoinositol (18:1) + H2O -> 1-(sn-glycero-3-phospho)-1D-myo-inositol + oleate + H+  (cell envelope)
   Genes: PLB3 [YOL011W]
   Evidence: PMID 22345606

1291. PI 3,5-P2 phosphatase (1-16:0, 2-18:1), cell envelope (r_3180)
   1-phosphatidyl-1D-myo-inositol 3,5-bisphosphate (1-16:0, 2-18:1) + H2O -> 1-phosphatidyl-1D-myo-inositol 3-phosphate (1-16:0, 2-18:1) + phosphate  (cell envelope)
   Genes: INP52 [YNL106C] or INP53 [YOR109W]
   Evidence: PMID 22345606

1292. PI 3-P phosphatase (1-16:0, 2-18:1), cell envelope (r_3116)
   1-phosphatidyl-1D-myo-inositol 3-phosphate (1-16:0, 2-18:1) + H2O -> 1-phosphatidyl-1D-myo-inositol (1-16:0, 2-18:1) + phosphate  (cell envelope)
   Genes: INP52 [YNL106C] or INP53 [YOR109W]
   Evidence: PMID 22345606

1293. phosphatidylinositol 4-kinase (1-16:0, 2-18:1), cell envelope (r_2824)
   1-phosphatidyl-1D-myo-inositol (1-16:0, 2-18:1) + ATP -> ADP + H+ + 1-phosphatidyl-1D-myo-inositol 4-phosphate (1-16:0, 2-18:1)  (cell envelope)
   Genes: LSB6 [YJL100W] or STT4 [YLR305C]
   Evidence: PMID 22345606

1294. PI 4-P 5-kinase (1-16:0, 2-18:1), cell envelope (r_2872)
   1-phosphatidyl-1D-myo-inositol 4-phosphate (1-16:0, 2-18:1) + ATP -> ADP + H+ + 1-phosphatidyl-1D-myo-inositol 4,5-bisphosphate (1-16:0, 2-18:1)  (cell envelope)
   Genes: MSS4 [YDR208W]
   Evidence: PMID 22345606

1295. PI 4,5-P2 phosphatase (1-16:0, 2-18:1), cell envelope (r_3196)
   1-phosphatidyl-1D-myo-inositol 4,5-bisphosphate (1-16:0, 2-18:1) + H2O -> 1-phosphatidyl-1D-myo-inositol 4-phosphate (1-16:0, 2-18:1) + phosphate  (cell envelope)
   Genes: INP51 [YIL002C] or INP52 [YNL106C] or INP53 [YOR109W]
   Evidence: PMID 22345606

1296. PI 4-P phosphatase (1-16:0, 2-18:1), cell envelope (r_3148)
   1-phosphatidyl-1D-myo-inositol 4-phosphate (1-16:0, 2-18:1) + H2O -> 1-phosphatidyl-1D-myo-inositol (1-16:0, 2-18:1) + phosphate  (cell envelope)
   Genes: INP52 [YNL106C] or INP53 [YOR109W]
   Evidence: PMID 22345606

1297. PI phospholipase B (1-16:0, 2-18:1), cell envelope (r_3074)
   1-phosphatidyl-1D-myo-inositol (1-16:0, 2-18:1) + H2O -> 1-acylglycerophosphoinositol (16:0) + oleate + H+  (cell envelope)
   Genes: PLB3 [YOL011W]
   Evidence: PMID 22345606

1298. PI 3,5-P2 phosphatase (1-16:1, 2-18:1), cell envelope (r_3181)
   1-phosphatidyl-1D-myo-inositol 3,5-bisphosphate (1-16:1, 2-18:1) + H2O -> 1-phosphatidyl-1D-myo-inositol 3-phosphate (1-16:1, 2-18:1) + phosphate  (cell envelope)
   Genes: INP52 [YNL106C] or INP53 [YOR109W]
   Evidence: PMID 22345606

1299. PI 3-P phosphatase (1-16:1, 2-18:1), cell envelope (r_3117)
   1-phosphatidyl-1D-myo-inositol 3-phosphate (1-16:1, 2-18:1) + H2O -> 1-phosphatidyl-1D-myo-inositol (1-16:1, 2-18:1) + phosphate  (cell envelope)
   Genes: INP52 [YNL106C] or INP53 [YOR109W]
   Evidence: PMID 22345606

1300. phosphatidylinositol 4-kinase (1-16:1, 2-18:1), cell envelope (r_2825)
   1-phosphatidyl-1D-myo-inositol (1-16:1, 2-18:1) + ATP -> ADP + H+ + 1-phosphatidyl-1D-myo-inositol 4-phosphate (1-16:1, 2-18:1)  (cell envelope)
   Genes: LSB6 [YJL100W] or STT4 [YLR305C]
   Evidence: PMID 22345606

1301. PI 4-P 5-kinase (1-16:1, 2-18:1), cell envelope (r_2873)
   1-phosphatidyl-1D-myo-inositol 4-phosphate (1-16:1, 2-18:1) + ATP -> ADP + H+ + 1-phosphatidyl-1D-myo-inositol 4,5-bisphosphate (1-16:1, 2-18:1)  (cell envelope)
   Genes: MSS4 [YDR208W]
   Evidence: PMID 22345606

1302. PI 4,5-P2 phosphatase (1-16:1, 2-18:1), cell envelope (r_3197)
   1-phosphatidyl-1D-myo-inositol 4,5-bisphosphate (1-16:1, 2-18:1) + H2O -> 1-phosphatidyl-1D-myo-inositol 4-phosphate (1-16:1, 2-18:1) + phosphate  (cell envelope)
   Genes: INP51 [YIL002C] or INP52 [YNL106C] or INP53 [YOR109W]
   Evidence: PMID 22345606

1303. PI 4-P phosphatase (1-16:1, 2-18:1), cell envelope (r_3149)
   1-phosphatidyl-1D-myo-inositol 4-phosphate (1-16:1, 2-18:1) + H2O -> 1-phosphatidyl-1D-myo-inositol (1-16:1, 2-18:1) + phosphate  (cell envelope)
   Genes: INP52 [YNL106C] or INP53 [YOR109W]
   Evidence: PMID 22345606

1304. PI phospholipase B (1-16:1, 2-18:1), cell envelope (r_3075)
   1-phosphatidyl-1D-myo-inositol (1-16:1, 2-18:1) + H2O -> 1-acylglycerophosphoinositol (16:1) + oleate + H+  (cell envelope)
   Genes: PLB3 [YOL011W]
   Evidence: PMID 22345606

1305. PI 3,5-P2 phosphatase (1-18:0, 2-18:1), cell envelope (r_3182)
   1-phosphatidyl-1D-myo-inositol 3,5-bisphosphate (1-18:0, 2-18:1) + H2O -> 1-phosphatidyl-1D-myo-inositol 3-phosphate (1-18:0, 2-18:1) + phosphate  (cell envelope)
   Genes: INP52 [YNL106C] or INP53 [YOR109W]
   Evidence: PMID 22345606

1306. PI 3-P phosphatase (1-18:0, 2-18:1), cell envelope (r_3118)
   1-phosphatidyl-1D-myo-inositol 3-phosphate (1-18:0, 2-18:1) + H2O -> 1-phosphatidyl-1D-myo-inositol (1-18:0, 2-18:1) + phosphate  (cell envelope)
   Genes: INP52 [YNL106C] or INP53 [YOR109W]
   Evidence: PMID 22345606

1307. phosphatidylinositol 4-kinase (1-18:0, 2-18:1), cell envelope (r_2826)
   1-phosphatidyl-1D-myo-inositol (1-18:0, 2-18:1) + ATP -> ADP + H+ + 1-phosphatidyl-1D-myo-inositol 4-phosphate (1-18:0, 2-18:1)  (cell envelope)
   Genes: LSB6 [YJL100W] or STT4 [YLR305C]
   Evidence: PMID 22345606

1308. PI 4-P 5-kinase (1-18:0, 2-18:1), cell envelope (r_2874)
   1-phosphatidyl-1D-myo-inositol 4-phosphate (1-18:0, 2-18:1) + ATP -> ADP + H+ + 1-phosphatidyl-1D-myo-inositol 4,5-bisphosphate (1-18:0, 2-18:1)  (cell envelope)
   Genes: MSS4 [YDR208W]
   Evidence: PMID 22345606

1309. PI 4,5-P2 phosphatase (1-18:0, 2-18:1), cell envelope (r_3198)
   1-phosphatidyl-1D-myo-inositol 4,5-bisphosphate (1-18:0, 2-18:1) + H2O -> 1-phosphatidyl-1D-myo-inositol 4-phosphate (1-18:0, 2-18:1) + phosphate  (cell envelope)
   Genes: INP51 [YIL002C] or INP52 [YNL106C] or INP53 [YOR109W]
   Evidence: PMID 22345606

1310. PI 4-P phosphatase (1-18:0, 2-18:1), cell envelope (r_3150)
   1-phosphatidyl-1D-myo-inositol 4-phosphate (1-18:0, 2-18:1) + H2O -> 1-phosphatidyl-1D-myo-inositol (1-18:0, 2-18:1) + phosphate  (cell envelope)
   Genes: INP52 [YNL106C] or INP53 [YOR109W]
   Evidence: PMID 22345606

1311. PI phospholipase B (1-18:0, 2-18:1), cell envelope (r_3076)
   1-phosphatidyl-1D-myo-inositol (1-18:0, 2-18:1) + H2O -> 1-acylglycerophosphoinositol (18:0) + oleate + H+  (cell envelope)
   Genes: PLB3 [YOL011W]
   Evidence: PMID 22345606

1312. PI 3,5-P2 phosphatase (1-18:1, 2-18:1), cell envelope (r_3183)
   1-phosphatidyl-1D-myo-inositol 3,5-bisphosphate (1-18:1, 2-18:1) + H2O -> 1-phosphatidyl-1D-myo-inositol 3-phosphate (1-18:1, 2-18:1) + phosphate  (cell envelope)
   Genes: INP52 [YNL106C] or INP53 [YOR109W]
   Evidence: PMID 22345606

1313. PI 3-P phosphatase (1-18:1, 2-18:1), cell envelope (r_3119)
   1-phosphatidyl-1D-myo-inositol 3-phosphate (1-18:1, 2-18:1) + H2O -> 1-phosphatidyl-1D-myo-inositol (1-18:1, 2-18:1) + phosphate  (cell envelope)
   Genes: INP52 [YNL106C] or INP53 [YOR109W]
   Evidence: PMID 22345606

1314. phosphatidylinositol 4-kinase (1-18:1, 2-18:1), cell envelope (r_2827)
   1-phosphatidyl-1D-myo-inositol (1-18:1, 2-18:1) + ATP -> ADP + H+ + 1-phosphatidyl-1D-myo-inositol 4-phosphate (1-18:1, 2-18:1)  (cell envelope)
   Genes: LSB6 [YJL100W] or STT4 [YLR305C]
   Evidence: PMID 22345606

1315. PI 4-P 5-kinase (1-18:1, 2-18:1), cell envelope (r_2875)
   1-phosphatidyl-1D-myo-inositol 4-phosphate (1-18:1, 2-18:1) + ATP -> ADP + H+ + 1-phosphatidyl-1D-myo-inositol 4,5-bisphosphate (1-18:1, 2-18:1)  (cell envelope)
   Genes: MSS4 [YDR208W]
   Evidence: PMID 22345606

1316. PI 4,5-P2 phosphatase (1-18:1, 2-18:1), cell envelope (r_3199)
   1-phosphatidyl-1D-myo-inositol 4,5-bisphosphate (1-18:1, 2-18:1) + H2O -> 1-phosphatidyl-1D-myo-inositol 4-phosphate (1-18:1, 2-18:1) + phosphate  (cell envelope)
   Genes: INP51 [YIL002C] or INP52 [YNL106C] or INP53 [YOR109W]
   Evidence: PMID 22345606

1317. PI 4-P phosphatase (1-18:1, 2-18:1), cell envelope (r_3151)
   1-phosphatidyl-1D-myo-inositol 4-phosphate (1-18:1, 2-18:1) + H2O -> 1-phosphatidyl-1D-myo-inositol (1-18:1, 2-18:1) + phosphate  (cell envelope)
   Genes: INP52 [YNL106C] or INP53 [YOR109W]
   Evidence: PMID 22345606

1318. PI phospholipase B (1-18:1, 2-18:1), cell envelope (r_3077)
   1-phosphatidyl-1D-myo-inositol (1-18:1, 2-18:1) + H2O -> 1-acylglycerophosphoinositol (18:1) + oleate + H+  (cell envelope)
   Genes: PLB3 [YOL011W]
   Evidence: PMID 22345606

1319. PI 3,5-P2 phosphatase (1-16:0, 2-16:1), cytoplasm (r_3184)
   1-phosphatidyl-1D-myo-inositol 3,5-bisphosphate (1-16:0, 2-16:1) + H2O -> 1-phosphatidyl-1D-myo-inositol 3-phosphate (1-16:0, 2-16:1) + phosphate  (cytoplasm)
   Genes: INP52 [YNL106C] or INP53 [YOR109W]
   Evidence: PMID 22345606

1320. PI 3-P phosphatase (1-16:0, 2-16:1), cytoplasm (r_3120)
   1-phosphatidyl-1D-myo-inositol 3-phosphate (1-16:0, 2-16:1) + H2O -> 1-phosphatidyl-1D-myo-inositol (1-16:0, 2-16:1) + phosphate  (cytoplasm)
   Genes: YMR1 [YJR110W] or INP52 [YNL106C] or INP53 [YOR109W]
   Evidence: PMID 22345606

1321. isa 1-phosphatidyl-1D-myo-inositol for PI (1-16:0, 2-16:1) (r_3963)
   1-phosphatidyl-1D-myo-inositol (1-16:0, 2-16:1) -> 0.672131 1-phosphatidyl-1D-myo-inositol  (cytoplasm)

1322. PI 3,5-P2 phosphatase (1-16:1, 2-16:1), cytoplasm (r_3185)
   1-phosphatidyl-1D-myo-inositol 3,5-bisphosphate (1-16:1, 2-16:1) + H2O -> 1-phosphatidyl-1D-myo-inositol 3-phosphate (1-16:1, 2-16:1) + phosphate  (cytoplasm)
   Genes: INP52 [YNL106C] or INP53 [YOR109W]
   Evidence: PMID 22345606

1323. PI 3-P phosphatase (1-16:1, 2-16:1), cytoplasm (r_3121)
   1-phosphatidyl-1D-myo-inositol 3-phosphate (1-16:1, 2-16:1) + H2O -> 1-phosphatidyl-1D-myo-inositol (1-16:1, 2-16:1) + phosphate  (cytoplasm)
   Genes: YMR1 [YJR110W] or INP52 [YNL106C] or INP53 [YOR109W]
   Evidence: PMID 22345606

1324. isa 1-phosphatidyl-1D-myo-inositol for PI (1-16:1, 2-16:1) (r_3964)
   1-phosphatidyl-1D-myo-inositol (1-16:1, 2-16:1) -> 0.672131 1-phosphatidyl-1D-myo-inositol  (cytoplasm)

1325. PI 3,5-P2 phosphatase (1-18:0, 2-16:1), cytoplasm (r_3186)
   1-phosphatidyl-1D-myo-inositol 3,5-bisphosphate (1-18:0, 2-16:1) + H2O -> 1-phosphatidyl-1D-myo-inositol 3-phosphate (1-18:0, 2-16:1) + phosphate  (cytoplasm)
   Genes: INP52 [YNL106C] or INP53 [YOR109W]
   Evidence: PMID 22345606

1326. PI 3-P phosphatase (1-18:0, 2-16:1), cytoplasm (r_3122)
   1-phosphatidyl-1D-myo-inositol 3-phosphate (1-18:0, 2-16:1) + H2O -> 1-phosphatidyl-1D-myo-inositol (1-18:0, 2-16:1) + phosphate  (cytoplasm)
   Genes: YMR1 [YJR110W] or INP52 [YNL106C] or INP53 [YOR109W]
   Evidence: PMID 22345606

1327. isa 1-phosphatidyl-1D-myo-inositol for PI (1-18:0, 2-16:1) (r_3965)
   1-phosphatidyl-1D-myo-inositol (1-18:0, 2-16:1) -> 0.704918 1-phosphatidyl-1D-myo-inositol  (cytoplasm)

1328. PI 3,5-P2 phosphatase (1-18:1, 2-16:1), cytoplasm (r_3187)
   1-phosphatidyl-1D-myo-inositol 3,5-bisphosphate (1-18:1, 2-16:1) + H2O -> 1-phosphatidyl-1D-myo-inositol 3-phosphate (1-18:1, 2-16:1) + phosphate  (cytoplasm)
   Genes: INP52 [YNL106C] or INP53 [YOR109W]
   Evidence: PMID 22345606

1329. PI 3-P phosphatase (1-18:1, 2-16:1), cytoplasm (r_3123)
   1-phosphatidyl-1D-myo-inositol 3-phosphate (1-18:1, 2-16:1) + H2O -> 1-phosphatidyl-1D-myo-inositol (1-18:1, 2-16:1) + phosphate  (cytoplasm)
   Genes: YMR1 [YJR110W] or INP52 [YNL106C] or INP53 [YOR109W]
   Evidence: PMID 22345606

1330. isa 1-phosphatidyl-1D-myo-inositol for PI (1-18:1, 2-16:1) (r_3966)
   1-phosphatidyl-1D-myo-inositol (1-18:1, 2-16:1) -> 0.704918 1-phosphatidyl-1D-myo-inositol  (cytoplasm)

1331. PI 3,5-P2 phosphatase (1-16:0, 2-18:1), cytoplasm (r_3188)
   1-phosphatidyl-1D-myo-inositol 3,5-bisphosphate (1-16:0, 2-18:1) + H2O -> 1-phosphatidyl-1D-myo-inositol 3-phosphate (1-16:0, 2-18:1) + phosphate  (cytoplasm)
   Genes: INP52 [YNL106C] or INP53 [YOR109W]
   Evidence: PMID 22345606

1332. PI 3-P phosphatase (1-16:0, 2-18:1), cytoplasm (r_3124)
   1-phosphatidyl-1D-myo-inositol 3-phosphate (1-16:0, 2-18:1) + H2O -> 1-phosphatidyl-1D-myo-inositol (1-16:0, 2-18:1) + phosphate  (cytoplasm)
   Genes: YMR1 [YJR110W] or INP52 [YNL106C] or INP53 [YOR109W]
   Evidence: PMID 22345606

1333. isa 1-phosphatidyl-1D-myo-inositol for PI (1-16:0, 2-18:1) (r_3967)
   1-phosphatidyl-1D-myo-inositol (1-16:0, 2-18:1) -> 0.704918 1-phosphatidyl-1D-myo-inositol  (cytoplasm)

1334. PI 3,5-P2 phosphatase (1-16:1, 2-18:1), cytoplasm (r_3189)
   1-phosphatidyl-1D-myo-inositol 3,5-bisphosphate (1-16:1, 2-18:1) + H2O -> 1-phosphatidyl-1D-myo-inositol 3-phosphate (1-16:1, 2-18:1) + phosphate  (cytoplasm)
   Genes: INP52 [YNL106C] or INP53 [YOR109W]
   Evidence: PMID 22345606

1335. PI 3-P phosphatase (1-16:1, 2-18:1), cytoplasm (r_3125)
   1-phosphatidyl-1D-myo-inositol 3-phosphate (1-16:1, 2-18:1) + H2O -> 1-phosphatidyl-1D-myo-inositol (1-16:1, 2-18:1) + phosphate  (cytoplasm)
   Genes: YMR1 [YJR110W] or INP52 [YNL106C] or INP53 [YOR109W]
   Evidence: PMID 22345606

1336. isa 1-phosphatidyl-1D-myo-inositol for PI (1-16:1, 2-18:1) (r_3968)
   1-phosphatidyl-1D-myo-inositol (1-16:1, 2-18:1) -> 0.704918 1-phosphatidyl-1D-myo-inositol  (cytoplasm)

1337. PI 3,5-P2 phosphatase (1-18:0, 2-18:1), cytoplasm (r_3190)
   1-phosphatidyl-1D-myo-inositol 3,5-bisphosphate (1-18:0, 2-18:1) + H2O -> 1-phosphatidyl-1D-myo-inositol 3-phosphate (1-18:0, 2-18:1) + phosphate  (cytoplasm)
   Genes: INP52 [YNL106C] or INP53 [YOR109W]
   Evidence: PMID 22345606

1338. PI 3-P phosphatase (1-18:0, 2-18:1), cytoplasm (r_3126)
   1-phosphatidyl-1D-myo-inositol 3-phosphate (1-18:0, 2-18:1) + H2O -> 1-phosphatidyl-1D-myo-inositol (1-18:0, 2-18:1) + phosphate  (cytoplasm)
   Genes: YMR1 [YJR110W] or INP52 [YNL106C] or INP53 [YOR109W]
   Evidence: PMID 22345606

1339. isa 1-phosphatidyl-1D-myo-inositol for PI (1-18:0, 2-18:1) (r_3969)
   1-phosphatidyl-1D-myo-inositol (1-18:0, 2-18:1) -> 0.737705 1-phosphatidyl-1D-myo-inositol  (cytoplasm)

1340. PI 3,5-P2 phosphatase (1-18:1, 2-18:1), cytoplasm (r_3191)
   1-phosphatidyl-1D-myo-inositol 3,5-bisphosphate (1-18:1, 2-18:1) + H2O -> 1-phosphatidyl-1D-myo-inositol 3-phosphate (1-18:1, 2-18:1) + phosphate  (cytoplasm)
   Genes: INP52 [YNL106C] or INP53 [YOR109W]
   Evidence: PMID 22345606

1341. PI 3-P phosphatase (1-18:1, 2-18:1), cytoplasm (r_3127)
   1-phosphatidyl-1D-myo-inositol 3-phosphate (1-18:1, 2-18:1) + H2O -> 1-phosphatidyl-1D-myo-inositol (1-18:1, 2-18:1) + phosphate  (cytoplasm)
   Genes: YMR1 [YJR110W] or INP52 [YNL106C] or INP53 [YOR109W]
   Evidence: PMID 22345606

1342. isa 1-phosphatidyl-1D-myo-inositol for PI (1-18:1, 2-18:1) (r_3970)
   1-phosphatidyl-1D-myo-inositol (1-18:1, 2-18:1) -> 0.737705 1-phosphatidyl-1D-myo-inositol  (cytoplasm)

1343. PI 4,5-P2 phosphatase (1-16:0, 2-16:1), cytoplasm (r_3200)
   1-phosphatidyl-1D-myo-inositol 4,5-bisphosphate (1-16:0, 2-16:1) + H2O -> 1-phosphatidyl-1D-myo-inositol 4-phosphate (1-16:0, 2-16:1) + phosphate  (cytoplasm)
   Genes: INP51 [YIL002C] or INP52 [YNL106C] or INP53 [YOR109W]
   Evidence: PMID 22345606

1344. PI 4-P phosphatase (1-16:0, 2-16:1), cytoplasm (r_3152)
   1-phosphatidyl-1D-myo-inositol 4-phosphate (1-16:0, 2-16:1) + H2O -> 1-phosphatidyl-1D-myo-inositol (1-16:0, 2-16:1) + phosphate  (cytoplasm)
   Genes: INP52 [YNL106C] or INP53 [YOR109W]
   Evidence: PMID 22345606

1345. PI 4,5-P2 phosphatase (1-16:1, 2-16:1), cytoplasm (r_3201)
   1-phosphatidyl-1D-myo-inositol 4,5-bisphosphate (1-16:1, 2-16:1) + H2O -> 1-phosphatidyl-1D-myo-inositol 4-phosphate (1-16:1, 2-16:1) + phosphate  (cytoplasm)
   Genes: INP51 [YIL002C] or INP52 [YNL106C] or INP53 [YOR109W]
   Evidence: PMID 22345606

1346. PI 4-P phosphatase (1-16:1, 2-16:1), cytoplasm (r_3153)
   1-phosphatidyl-1D-myo-inositol 4-phosphate (1-16:1, 2-16:1) + H2O -> 1-phosphatidyl-1D-myo-inositol (1-16:1, 2-16:1) + phosphate  (cytoplasm)
   Genes: INP52 [YNL106C] or INP53 [YOR109W]
   Evidence: PMID 22345606

1347. PI 4,5-P2 phosphatase (1-18:0, 2-16:1), cytoplasm (r_3202)
   1-phosphatidyl-1D-myo-inositol 4,5-bisphosphate (1-18:0, 2-16:1) + H2O -> 1-phosphatidyl-1D-myo-inositol 4-phosphate (1-18:0, 2-16:1) + phosphate  (cytoplasm)
   Genes: INP51 [YIL002C] or INP52 [YNL106C] or INP53 [YOR109W]
   Evidence: PMID 22345606

1348. PI 4-P phosphatase (1-18:0, 2-16:1), cytoplasm (r_3154)
   1-phosphatidyl-1D-myo-inositol 4-phosphate (1-18:0, 2-16:1) + H2O -> 1-phosphatidyl-1D-myo-inositol (1-18:0, 2-16:1) + phosphate  (cytoplasm)
   Genes: INP52 [YNL106C] or INP53 [YOR109W]
   Evidence: PMID 22345606

1349. PI 4,5-P2 phosphatase (1-18:1, 2-16:1), cytoplasm (r_3203)
   1-phosphatidyl-1D-myo-inositol 4,5-bisphosphate (1-18:1, 2-16:1) + H2O -> 1-phosphatidyl-1D-myo-inositol 4-phosphate (1-18:1, 2-16:1) + phosphate  (cytoplasm)
   Genes: INP51 [YIL002C] or INP52 [YNL106C] or INP53 [YOR109W]
   Evidence: PMID 22345606

1350. PI 4-P phosphatase (1-18:1, 2-16:1), cytoplasm (r_3155)
   1-phosphatidyl-1D-myo-inositol 4-phosphate (1-18:1, 2-16:1) + H2O -> 1-phosphatidyl-1D-myo-inositol (1-18:1, 2-16:1) + phosphate  (cytoplasm)
   Genes: INP52 [YNL106C] or INP53 [YOR109W]
   Evidence: PMID 22345606

1351. PI 4,5-P2 phosphatase (1-16:0, 2-18:1), cytoplasm (r_3204)
   1-phosphatidyl-1D-myo-inositol 4,5-bisphosphate (1-16:0, 2-18:1) + H2O -> 1-phosphatidyl-1D-myo-inositol 4-phosphate (1-16:0, 2-18:1) + phosphate  (cytoplasm)
   Genes: INP51 [YIL002C] or INP52 [YNL106C] or INP53 [YOR109W]
   Evidence: PMID 22345606

1352. PI 4-P phosphatase (1-16:0, 2-18:1), cytoplasm (r_3156)
   1-phosphatidyl-1D-myo-inositol 4-phosphate (1-16:0, 2-18:1) + H2O -> 1-phosphatidyl-1D-myo-inositol (1-16:0, 2-18:1) + phosphate  (cytoplasm)
   Genes: INP52 [YNL106C] or INP53 [YOR109W]
   Evidence: PMID 22345606

1353. PI 4,5-P2 phosphatase (1-16:1, 2-18:1), cytoplasm (r_3205)
   1-phosphatidyl-1D-myo-inositol 4,5-bisphosphate (1-16:1, 2-18:1) + H2O -> 1-phosphatidyl-1D-myo-inositol 4-phosphate (1-16:1, 2-18:1) + phosphate  (cytoplasm)
   Genes: INP51 [YIL002C] or INP52 [YNL106C] or INP53 [YOR109W]
   Evidence: PMID 22345606

1354. PI 4-P phosphatase (1-16:1, 2-18:1), cytoplasm (r_3157)
   1-phosphatidyl-1D-myo-inositol 4-phosphate (1-16:1, 2-18:1) + H2O -> 1-phosphatidyl-1D-myo-inositol (1-16:1, 2-18:1) + phosphate  (cytoplasm)
   Genes: INP52 [YNL106C] or INP53 [YOR109W]
   Evidence: PMID 22345606